Pathological mechanisms of CIRI at different stages
A new perspective on mesenchymal stem cells and their derivatives in alleviating cerebral ischemia-reperfusion injury dynamically regulating mitochondrial function to remodel the immune network. Lizheng Huang, et al. Cell Death Dis. 2026 Dec;17(1). PMC13319216, F1

a Acute stage: Mitochondrial dysfunction is initiated and exacerbated, leading to an oxidative stress burst. The pathological opening of the mPTP occurs, accompanied by an imbalance in mitochondrial dynamics. Innate immunity is rapidly activated, disrupting the immune balance, primarily characterized by an imbalance in microglial polarization. Initial dysfunction of the blood-brain barrier is observed. b Subacute stage: Mitochondrial dysfunction persists, with cumulative oxidative stress and mitochondrial damage. Apoptotic pathways are initiated and amplified. Peripheral immune cells infiltrate the brain, and adaptive immunity is aberrantly activated. A positive feedback loop forms between innate and adaptive immunity, amplifying the inflammatory response and exacerbating the imbalance between pro-inflammatory and anti-inflammatory signals. c Restoration stage: Mitochondrial function fails to fully recover, resulting in the accumulation of damaged mitochondria. Cell death continues, leading to irreversible brain tissue damage, including neuronal loss and glial scar formation. While the inflammatory response gradually resolves, tissue healing and immunoregulatory functions remain impaired long-term, potentially resulting in a state of chronic inflammation or immunosuppression

Text mining of the figure suggests these Homo sapiens genes: REST, TW, GFAP
